Synthesis of CMP-Neu5Ac in the whole cell reaction
Reassembled Biosynthetic Pathway for a Large-scale Synthesis of CMP-Neu5Ac. Jing Song, et al. Mar Drugs. 2003 Dec;1(4):34-45. PMC3783873, F1

Text mining of the figure suggests these Homo sapiens genes: NANS
